SLC8B1
Type: protein
Organism: Homo sapiens
Identifier: Q6J4K2
Protein name: Mitochondrial sodium/calcium exchanger protein

Curated causal relations that act on it:
1. PKA (protein family: PRKACA, PRKACG, PRKACB) up-regulates the activity of SLC8B1 by phosphorylation at Ser258 (YQRQRRGsLFCPMPV).
  Evidence (PMID 36476859; Phosphosite is derived from the graphical abstract): However, the PDE2-inhibitory effect is eliminated when the mitochondrial S258A NCLX mutant that mimics a non-PKA phosphorylated state of NCLX is expressed. Altogether, our findings indicate that NCLX is regulated by the mitochondrial PDE2A2 form. We show that caffeine, by inhibiting PDE2, enhances PKA phosphorylation leading to mitochondrial NCLX activation, thereby reducing neuronal excitotoxicity and enhancing learning in mice.  Moreover, PDE2 acts by diminishing mitochondrial cAMP, thus promoting NCLX phosphorylation at its PKA site.
2. PRKACA (cAMP-dependent protein kinase catalytic subunit alpha) up-regulates the activity of SLC8B1 by phosphorylation at Ser258 (YQRQRRGsLFCPMPV).
  Evidence (PMID 36476859; Phosphosite is derived from the graphical abstract): However, the PDE2-inhibitory effect is eliminated when the mitochondrial S258A NCLX mutant that mimics a non-PKA phosphorylated state of NCLX is expressed. Altogether, our findings indicate that NCLX is regulated by the mitochondrial PDE2A2 form. We show that caffeine, by inhibiting PDE2, enhances PKA phosphorylation leading to mitochondrial NCLX activation, thereby reducing neuronal excitotoxicity and enhancing learning in mice.  Moreover, PDE2 acts by diminishing mitochondrial cAMP, thus promoting NCLX phosphorylation at its PKA site.